SH3BP5
Type: protein
Organism: Homo sapiens
Identifier: O60239
Protein name: SH3 domain-binding protein 5

Curated causal relations that act on it:
1. MAPK12 (Mitogen-activated protein kinase 12) acts, with unknown effect, on SH3BP5 by phosphorylation at Ser421 (SKSQSSTsPEGQALE), Ser351 (PGSLDLPsPVSLSEF).
  Evidence (PMID 15158451; in vitro): Activated SAPK3 phosphorylates the mitochondrial protein Sab. we have identified serine 321 as the major site of phosphorylation by both SAPK3 and JNK2. SAPK3 but not JNK2 also phosphorylates serine 391
2. MAPK9 (Mitogen-activated protein kinase 9) acts, with unknown effect, on SH3BP5 by phosphorylation at Ser351 (PGSLDLPsPVSLSEF).
  Evidence (PMID 15158451; in vitro): we have identified serine 321 as the major site of phosphorylation by both SAPK3 and JNK2. SAPK3 but not JNK2 also phosphorylates serine 391